Caption: Mannose inhibits tumor metastasis by relieving epithelial-mesenchymal transition (EMT). Mannose could reduce the activation of the ERK pathway and increase the phosphorylation of GSK-3β. The phosphorylation of GSK-3β will reduce the phosphorylation level of tyrosine 654 at β-catenin and inhibit the nuclear translocation of β-catenin. The reduction of β-catenin in the nuclear down-regulates SNAIL expression, and the down regulation of SNAIL could promote E-cadherin expression. This regulatory mechanism results in the inhibition of tumor EMT.
Paper: Mannose: A Sweet Option in the Treatment of Cancer and Inflammation. Fang Nan, et al. Front Pharmacol. 2022;13:877543. PMC9136145, F2
Pathway figure: Mannose: A Sweet Option in the Treatment of Cancer and Inflammation
